MNXR205528: reaction in the MetaNetX namespace

Reaction: 2E,4Z,7Z,10Z-hexadecatetraenoyl-CoA + H(+) + NADPH = 3Z,7Z,10Z-hexadecatrienoyl-CoA + NADP(+)
Mass and charge balanced.
Compounds:
- 2E,4Z,7Z,10Z-hexadecatetraenoyl-CoA (MNXM1560323; vmhM:CE2441), C37H54N7O17P3S, charge -4, SMILES CCCCCC=CCC=CCC=CC=CC(=O)SCCN=C([O-])CCN=C([O-])C(O)C(C)(C)COP(=O)(O)OP(=O)(O)OCC1OC(N2C=NC3=C(N)N=CN=C32)C(O)C1OP(=O)([O-])[O-]
- H(+) (MNXM1; mnx:PROTON), H, charge 1, SMILES [H+]
- NADPH (MNXM738702; chebi:57783), C21H26N7O17P3, charge -4, SMILES NC(=O)C1=CN([C@@H]2O[C@H](COP(=O)([O-])OP(=O)([O-])OC[C@H]3O[C@@H](N4C=NC5=C4N=CN=C5N)[C@H](OP(=O)([O-])[O-])[C@@H]3O)[C@@H](O)[C@H]2O)C=CC1
- 3Z,7Z,10Z-hexadecatrienoyl-CoA (MNXM1560324; vmhM:CE2442), C37H56N7O17P3S, charge -4, SMILES CCCCC/C=C/C/C=C/CC/C=C/CC(=O)SCCN=C([O-])CCN=C([O-])[C@@H](O)C(C)(C)COP(=O)(O)OP(=O)(O)OC[C@@H]1O[C@H](N2C=NC3=C(N)N=CN=C32)[C@@H](O)[C@H]1OP(=O)([O-])[O-]
- NADP(+) (MNXM5; chebi:58349), C21H25N7O17P3, charge -3, SMILES NC(=O)C1=CC=C[N+]([C@@H]2O[C@H](COP(=O)([O-])OP(=O)([O-])OC[C@H]3O[C@@H](N4C=NC5=C4N=CN=C5N)[C@H](OP(=O)([O-])[O-])[C@@H]3O)[C@@H](O)[C@H]2O)=C1

The same reaction in each source database:
- VMH HMR_3457: h + Nicotinamide adenine dinucleotide phosphate - reduced + 2E,4Z,7Z,10Z-hexadecatetraenoyl-CoA => Nicotinamide adenine dinucleotide phosphate + 3Z,7Z,10Z-hexadecatrienoyl-CoA
- VMH RE2993X: h + Nicotinamide adenine dinucleotide phosphate - reduced + 2E,4Z,7Z,10Z-hexadecatetraenoyl-CoA => Nicotinamide adenine dinucleotide phosphate + 3Z,7Z,10Z-hexadecatrienoyl-CoA
